Assembly of the RAD51-ssDNA nucleoprotein complex
Signed pathway graph from Reactome. Organism: Homo sapiens.
Genes (2): RAD51, RAD52

RAD51:resected ends of DNA double-strand break is a complex of RAD51
RAD51:RAD52:DNA double strand break end  complex is a complex of RAD51, RAD52:DNA double-strand break
RAD51:RPA complex is a complex of RAD51, RPA-coated 3'-ends of DNA double strand break